# Base excision and strand cleavage by NEIL glycosylase
KEGG network element N01435, Homo sapiens
Type: Reference

[Definition]
glycosylase -> TDP1+PNKP == POLB+XRCC1 == PARP

[Steps]
Step 1: glycosylase (NEIL1, NEIL2, NEIL3) activates TDP1+PNKP.
Step 2: TDP1+PNKP forms a complex with POLB+XRCC1.
Step 3: POLB+XRCC1 forms a complex with PARP (PARP1, PARP2).

[Genes]
  NEIL1; nei like DNA glycosylase 1 (GeneID 79661)
  NEIL2; nei like DNA glycosylase 2 (GeneID 252969)
  NEIL3; nei like DNA glycosylase 3 (GeneID 55247)
  TDP1; tyrosyl-DNA phosphodiesterase 1 (GeneID 55775)
  PNKP; polynucleotide kinase 3'-phosphatase (GeneID 11284)
  POLB; DNA polymerase beta (GeneID 5423)
  XRCC1; X-ray repair cross complementing 1 (GeneID 7515)
  PARP1; poly(ADP-ribose) polymerase 1 (GeneID 142)
  PARP2; poly(ADP-ribose) polymerase 2 (GeneID 10038)

[Network maps]
  Base excision repair (nt06504)

[Pathways]
  Base excision repair (hsa03410)

[References]
  Grundy GJ and Parsons JL. Base excision repair and its implications to cancer therapy. Essays Biochem 64:831-843 (2020) doi:10.1042/EBC20200013
  Horton JK et al. XRCC1-mediated repair of strand breaks independent of PNKP binding. DNA Repair (Amst) 60:52-63 (2017) doi:10.1016/j.dnarep.2017.10.007
  Lebedeva NA et al. AP-site cleavage activity of tyrosyl-DNA phosphodiesterase 1. FEBS Lett 585:683-6 (2011) doi:10.1016/j.febslet.2011.01.032
